Escherichia coli K-12 MG1655: transport reactions (part 2 of 6)

Source: EcoCyc

Reactions (part 2 of 6):
- ATP [in] + L-glutamine [out] + H2O [in] => ADP [in] + phosphate [in] + L-glutamine [in] + H+ [in] (EC 7.4.2.1; ABC-12-RXN; location: inner membrane (sensu Gram-negative Bacteria))
   enzyme: transport of L-glutamine, encoded by glnH (b0811) + glnP (b0810) + glnQ (b0809); evidence: computational, experimental, PMID 8789466, 6115851, 3027504
- djenkolate [out] + ATP [in] + H2O [in] => djenkolate [in] + ADP [in] + phosphate [in] + H+ [in] (EC 7.4.2; TRANS-RXN0-508; location: inner membrane (sensu Gram-negative Bacteria))
   enzyme: djenkolate ABC transporter, encoded by tcyJ (b1920) + tcyL (b1918) + tcyN (b1917); evidence: experimental, PMID 26350134, 25139244
- a lipid A-core oligosaccharide [in] + ATP [in] + H2O [in] => a lipid A-core oligosaccharide [out] + ADP [in] + phosphate [in] + H+ [in] (EC 7.5.2.6; TRANS-RXN-236; location: inner membrane (sensu Gram-negative Bacteria))
   enzyme: ATP-dependent lipid A-core flippase, encoded by msbA (b0914); cofactors: Mg2+; inhibited by beryllium fluoride, aluminium fluoride, vanadate; evidence: experimental, PMID 15304478, 20412049. Note: This reaction (imperfectly) represents lipid A flippase activity - the translocation of Lipid A-core from the inner leaflet of the inner membrane to the outer leaflet.
- ATP [in] + thiosulfate [out] + H2O [in] => ADP [in] + phosphate [in] + thiosulfate [in] + H+ [in] (EC 7.3.2.3; ABC-7-RXN; location: inner membrane (sensu Gram-negative Bacteria))
   enzyme: thiosulfate ABC transporter, encoded by cysP (b2425) + cysU (b2424) + cysW (b2423) + cysA (b2422); evidence: computational, experimental, PMID 2188958, 2188959, 7608089
   enzyme: thiosulfate ABC transporter, encoded by cysA (b2422) + cysU (b2424) + cysW (b2423) + sbp (b3917); evidence: computational, experimental, PMID 7608089, 2188958
- ATP [in] + L-proline [out] + H2O [in] => ADP [in] + phosphate [in] + L-proline [in] + H+ [in] (EC 7.4.2; ABC-26-RXN; location: inner membrane (sensu Gram-negative Bacteria))
   enzyme: transport of proline, encoded by proX (b2679) + proW (b2678) + proV (b2677); evidence: experimental, PMID 3514577, 2995318
- β-D-galactofuranose [out] + ATP [in] + H2O [in] => β-D-galactofuranose [in] + ADP [in] + phosphate [in] + H+ [in] (EC 7.5.2.9; TRANS-RXN0-492; location: inner membrane (sensu Gram-negative Bacteria))
   enzyme: transport of β-D-galactofuranose, encoded by ytfQ (b4227) + ytfT (b4230) + ytfR (b4485) + yjfF (b4231); evidence: computational, experimental, PMID 19744923, 9593292
- putrescine [in] + ATP [in] + H2O [in] => putrescine [out] + ADP [in] + phosphate [in] + H+ [in] (EC 7.6.2.16; TRANS-RXN-328; location: inner membrane (sensu Gram-negative Bacteria))
   enzyme: putrescine ABC exporter, encoded by sapD (b1291) + sapB (b1293) + sapC (b1292) + sapF (b1290); evidence: experimental, PMID 27803167
- ATP [in] + an aliphatic sulfonate [out] + H2O [in] => an aliphatic sulfonate [in] + ADP [in] + phosphate [in] + H+ [in] (EC 7.6.2.14; ABC-56-RXN; location: inner membrane (sensu Gram-negative Bacteria))
   enzyme: transport of an aliphatic sulfonate, encoded by ssuB (b0933) + ssuC (b0934) + ssuA (b0936); evidence: computational, experimental, PMID 10506196, 10781534
- ATP [in] + H2O [in] + an alkylphosphonate [out] => ADP [in] + phosphate [in] + an alkylphosphonate [in] + H+ [in] (EC 7.3.2.2; ABC-23-RXN; location: inner membrane (sensu Gram-negative Bacteria))
   enzyme: alkylphosphonate ABC transporter, encoded by phnD (b4105) + phnE_1 (b4104) + phnC (b4106); Km phosphate 19.46 µM; evidence: experimental, PMID 15342581, 1335942, 16751609. Note: Please note: this transport reaction will only occur in phosphonate metabolizing mutants of E. coli K-12 [phn (EcoK+)] (see [PMID 2155195].
- an oligopeptide [out] + H2O [in] + ATP [in] => an oligopeptide [in] + phosphate [in] + ADP [in] + H+ [in] (EC 7.4.2.6; 3.6.3.23-RXN; location: inner membrane (sensu Gram-negative Bacteria))
   enzyme: putative oligopeptide ABC transporter, encoded by yejA (b2177) + yejE (b2179) + yejB (b2178) + yejF (b2180); evidence: computational, experimental, PMID 21602342, 17873039
   enzyme: oligopeptide ABC transporter, encoded by oppA (b1243) + oppB (b1244) + oppF (b1247) + oppD (b1246) + oppC (b1245); evidence: computational, experimental, PMID 9593292, 21983341
- selenate [out] + H2O [in] + ATP [in] => selenate [in] + ADP [in] + phosphate [in] + H+ [in] (TRANS-RXN0-478; location: inner membrane (sensu Gram-negative Bacteria))
   enzyme: selenate  ABC transporter, encoded by cysP (b2425) + cysU (b2424) + cysW (b2423) + cysA (b2422); evidence: experimental, PMID 3897189
   enzyme: selenate ABC transporter, encoded by cysA (b2422) + cysU (b2424) + cysW (b2423) + sbp (b3917); evidence: experimental, PMID 3897189
- L-phenylalanine [out] + ATP [in] + H2O [in] => L-phenylalanine [in] + ADP [in] + phosphate [in] + H+ [in] (EC 7.4.2.2; TRANS-RXN-312; location: inner membrane (sensu Gram-negative Bacteria))
   enzyme: L-phenylalanine transport, encoded by livF (b3454) + livG (b3455) + livH (b3457) + livM (b3456) + livK (b3458); Km L-phenylalanine 30 µM; evidence: experimental, PMID 14702302
   enzyme: transport of L-phenylalanine, encoded by livJ (b3460) + livM (b3456) + livH (b3457) + livG (b3455) + livF (b3454); Km L-phenylalanine 19 µM; evidence: experimental, PMID 14702302
- H2O [in] + ATP [in] + L-methionine [out] => phosphate [in] + ADP [in] + L-methionine [in] + H+ [in] (EC 7.4.2.11; RXN0-4522; location: inner membrane (sensu Gram-negative Bacteria))
   enzyme: methionine transport, encoded by metQ (b0197) + metI (b0198) + metN (b0199); inhibited by seleno-L-methionine (competitive); evidence: experimental, PMID 12819857
- ATP [in] + L-arginine [out] + H2O [in] => ADP [in] + phosphate [in] + L-arginine [in] + H+ [in] (EC 7.4.2.1; ABC-4-RXN; location: inner membrane (sensu Gram-negative Bacteria))
   enzyme: L-arginine transporter, encoded by artP (b0864) + artM (b0861) + artQ (b0862) + artJ (b0860); evidence: computational, experimental, PMID 8801422
   enzyme: transport of L-arginine, encoded by argT (b2310) + hisM (b2307) + hisP (b2306) + hisQ (b2308); evidence: author statement, PMID 18634750
- H2O [in] + ATP [in] + L-arabinose [out] => phosphate [in] + ADP [in] + H+ [in] + L-arabinose [in] (EC 7.5.2.13, 7.5.2.12; ABC-2-RXN; location: inner membrane (sensu Gram-negative Bacteria))
   enzyme: transport of arabinose, encoded by araF (b1901) + araH (b4460) + araG (b1900); Km L-arabinose 4 µM; evidence: experimental, PMID 2656640, 338992
- homocystine [out] + ATP [in] + H2O [in] => homocystine [in] + ADP [in] + phosphate [in] + H+ [in] (EC 7.4.2; TRANS-RXN0-617; location: inner membrane (sensu Gram-negative Bacteria))
   enzyme: homocystine ABC transporter, encoded by tcyJ (b1920) + tcyL (b1918) + tcyN (b1917); evidence: experimental, PMID 26350134
- H2O [in] + a macrolide antibiotic [membrane] + ATP [in] => a macrolide antibiotic [out] + phosphate [in] + ADP [in] + H+ [in] (EC 7.6.2; TRANS-RXN0-224; location: extracellular space to cytosol)
   enzyme: macrolide antibiotic efflux pump, encoded by macA (b0878) + macB (b0879) + tolC (b3035); evidence: computational, experimental, PMID 11544226, 28504659
- methyl α-D-glucoside [out] + PTSH-PHOSPHORYLATED [in] => PTSH-MONOMER [in] + methyl α-D-glucoside 6-phosphate [in] (TRANS-RXN0-583; location: inner membrane (sensu Gram-negative Bacteria))
   enzyme: glucose-specific PTS enzyme II, encoded by crr (b2417) + ptsG (b1101); evidence: experimental, PMID 8089109, 1097393
- cob(II)inamide [out] + ATP [in] + H2O [in] => cob(II)inamide [in] + ADP [in] + phosphate [in] + H+ [in] (EC 7.6.2.8; TRANS-RXN-296; location: inner membrane (sensu Gram-negative Bacteria))
   enzyme: cobinamide ABC transporter, encoded by btuF (b0158) + btuC (b1711) + btuD (b1709); evidence: experimental, PMID 342526, 28128319
- glutathione [out] + ATP [in] + H2O [in] => glutathione [in] + ADP [in] + phosphate [in] + H+ [in] (EC 7.4.2.10; RXN0-11; location: inner membrane (sensu Gram-negative Bacteria))
   enzyme: transport of glutathione, encoded by gsiC (b0831) + gsiD (b0832) + gsiB (b0830) + gsiA (b0829); evidence: experimental, PMID 16109926
- ATP [in] + L-leucine [out] + H2O [in] => ADP [in] + phosphate [in] + L-leucine [in] + H+ [in] (EC 7.4.2.2; ABC-35-RXN; location: inner membrane (sensu Gram-negative Bacteria))
   enzyme: transport of L-leucine, encoded by livJ (b3460) + livM (b3456) + livH (b3457) + livG (b3455) + livF (b3454); Km L-leucine 2.3 µM; evidence: experimental, PMID 2195019, 14702302
   enzyme: L-leucine transport, encoded by livF (b3454) + livG (b3455) + livH (b3457) + livM (b3456) + livK (b3458); Km L-leucine 2.3 µM; evidence: experimental, PMID 2195019, 14702302
- β-maltose [out] + ATP [in] + H2O [in] => β-maltose [in] + ADP [in] + phosphate [in] + H+ [in] (EC 7.5.2.1; ABC-16-RXN; location: inner membrane (sensu Gram-negative Bacteria))
   enzyme: maltose ABC transporter, encoded by malE (b4034) + malG (b4032) + malF (b4033) + malK (b4035); evidence: computational, experimental, PMID 8789466, 2155217, 8226895
- methyl-β-D-galactoside [out] + ATP [in] + H2O [in] => methyl-β-D-galactoside [in] + ADP [in] + phosphate [in] + H+ [in] (TRANS-RXN0-541; location: inner membrane (sensu Gram-negative Bacteria))
   enzyme: transport of methyl-β-D-galactoside, encoded by mglB (b2150) + mglC (b2148) + mglA (b2149); evidence: experimental, PMID 6807987, 15558
- glycine betaine [out] + ATP [in] + H2O [in] => glycine betaine [in] + phosphate [in] + H+ [in] + ADP [in] (TRANS-RXN-283; location: inner membrane (sensu Gram-negative Bacteria))
   enzyme: glycine betaine ABC transporter, encoded by yehW (b2128) + yehX (b2129) + yehY (b2130) + osmF (b2131); evidence: experimental, PMID 26325238
- ATP [in] + thiamine [out] + H2O [in] => ADP [in] + phosphate [in] + thiamine [in] + H+ [in] (EC 7.6.2.15; ABC-32-RXN; location: inner membrane (sensu Gram-negative Bacteria))
   enzyme: thiamine ABC transporter, encoded by thiB (b0068) + thiP (b0067) + thiQ (b0066); evidence: computational, experimental, PMID 9535878, 12182833
- ATP [in] + L-glutamate [out] + H2O [in] => ADP [in] + phosphate [in] + L-glutamate [in] + H+ [in] (EC 7.4.2.1; ABC-13-RXN; location: inner membrane (sensu Gram-negative Bacteria))
   enzyme: transport of L-glutamate, encoded by gltL (b0652) + gltJ (b0654) + gltK (b0653) + gltI (b0655); Km L-glutamate 0.5 µM; evidence: computational, experimental, PMID 9593292, 336628
- N-acetyl-DL-methionine [out] + H2O [in] + ATP [in] => N-acetyl-DL-methionine [in] + ADP [in] + phosphate [in] + H+ [in] (TRANS-RXN0-510; location: inner membrane (sensu Gram-negative Bacteria))
   enzyme: N-acetyl-DL-methionine transport, encoded by metQ (b0197) + metI (b0198) + metN (b0199); evidence: experimental, PMID 318639
- bacitracin [membrane] + ATP [in] + H2O [in] => bacitracin [out] + ADP [in] + phosphate [in] + H+ [in] (EC 7.6.2; TRANS-RXN-377; location: extracellular space to cytosol)
   enzyme: bacitracin efflux pump, encoded by macA (b0878) + macB (b0879) + tolC (b3035); evidence: experimental, PMID 29109272
- lipid A-core oligosaccharide (E. coli K-12 core type) [membrane] + ATP [in] + H2O [in] => lipid A-core oligosaccharide (E. coli K-12 core type) [out] + ADP [in] + phosphate [in] + H+ [in] (EC 7.5.2.5; TRANS-RXN-237; location: extracellular space to cytosol)
   enzyme: transport of lipopolysaccharide, encoded by lptF (b4261) + lptB (b3201) + lptA (b3200) + lptC (b3199) + lptG (b4262) + lptD (b0054) + lptE (b0641); evidence: experimental, PMID 20446753, 22668317, 23138981, 29449493. Note: This reaction represents (imperfectly) the movement of lipopolysaccharide from the inner membrane, across the periplasm to the outer leaflet of the outer membrane.
- sulfate [out] + H2O [in] + ATP [in] => sulfate [in] + phosphate [in] + ADP [in] + H+ [in] (EC 7.3.2.3; ABC-70-RXN; location: inner membrane (sensu Gram-negative Bacteria))
   enzyme: sulfate ABC transporter, encoded by cysA (b2422) + cysU (b2424) + cysW (b2423) + sbp (b3917); evidence: computational, experimental, PMID 2188958, 2002055, 7608089
   enzyme: sulfate  ABC transporter, encoded by cysP (b2425) + cysU (b2424) + cysW (b2423) + cysA (b2422); evidence: computational, experimental, PMID 2188958, 2188959, 7608089
- ATP [in] + phosphate [out] + H2O [in] => ADP [in] + 2 phosphate [in] + H+ [in] (EC 7.3.2.1; ABC-27-RXN; location: inner membrane (sensu Gram-negative Bacteria))
   enzyme: phosphate ABC transporter, encoded by pstS (b3728) + pstC (b3727) + pstA (b3726) + pstB (b3725); inhibited by arsenate (competitive); Km ATP 23.9 µM, phosphate 0.25 µM; evidence: computational, experimental, PMID 2241934, 7026529
- ATP [in] + ferric enterobactin complex [out] + H2O [in] => ADP [in] + phosphate [in] + ferric enterobactin complex [in] + H+ [in] (EC 7.2.2.17; ABC-10-RXN; location: inner membrane (sensu Gram-negative Bacteria))
   enzyme: transport of ferric enterobactin, encoded by fepB (b0592) + fepG (b0589) + fepD (b0590) + fepC (b0588); evidence: computational, experimental, PMID 1838574, 1787794
- maltotriose [out] + ATP [in] + H2O [in] => ADP [in] + phosphate [in] + maltotriose [in] + H+ [in] (EC 7.5.2.1; TRANS-RXN0-503; location: inner membrane (sensu Gram-negative Bacteria))
   enzyme: maltotriose ABC transporter, encoded by malE (b4034) + malG (b4032) + malF (b4033) + malK (b4035); evidence: experimental, PMID 6997044
- cefoperazone [in] + ATP [in] + H2O [in] => cefoperazone [out] + ADP [in] + phosphate [in] + H+ [in] (EC 7.6.2.2; TRANS-RXN-366; location: inner membrane (sensu Gram-negative Bacteria))
   enzyme: cefoperazone ABC exporter, encoded by ybhF (b0794) + ybhR (b0792) + ybhS (b0793); evidence: computational, experimental, PMID 27112147, 16397293
- Zn2+ [out] + H2O [in] + ATP [in] => Zn2+ [in] + ADP [in] + phosphate [in] + H+ [in] (EC 7.2.2.20; ABC-63-RXN; location: inner membrane (sensu Gram-negative Bacteria))
   enzyme: Zn2+ ABC transporter, encoded by znuA (b1857) + znuB (b1859) + znuC (b1858); inhibited by arsenate; evidence: computational, experimental, PMID 9680209
- ATP [in] + spermidine [out] + H2O [in] => ADP [in] + phosphate [in] + spermidine [in] + H+ [in] (EC 7.6.2.11; ABC-24-RXN; location: inner membrane (sensu Gram-negative Bacteria))
   enzyme: putrescine/spermidine ABC transporter, encoded by potD (b1123) + potC (b1124) + potB (b1125) + potA (b1126); evidence: experimental, PMID 1939142, 8366082
- Cd2+ [in] + ATP [in] + H2O [in] => Cd2+ [out] + ADP [in] + phosphate [in] + H+ [in] (EC 7.2.2.21; 3.6.3.3-RXN; location: inner membrane (sensu Gram-negative Bacteria))
   enzyme: Cd2+-exporting ATPase, encoded by zntA (b3469); evidence: experimental, PMID 10669539, 9364914, 12746428
- selenite [out] + H2O [in] + ATP [in] => selenite [in] + ADP [in] + phosphate [in] + H+ [in] (TRANS-RXN0-479; location: inner membrane (sensu Gram-negative Bacteria))
   enzyme: selenite  ABC transporter, encoded by cysP (b2425) + cysU (b2424) + cysW (b2423) + cysA (b2422); evidence: experimental, PMID 3897189
   enzyme: selenite ABC transporter, encoded by cysA (b2422) + cysU (b2424) + cysW (b2423) + sbp (b3917); evidence: experimental, PMID 3897189
- Zn2+ [in] + H2O [in] + ATP [in] => Zn2+ [out] + ADP [in] + phosphate [in] + H+ [in] (EC 7.2.2.12; RXN0-5205; location: inner membrane (sensu Gram-negative Bacteria))
   enzyme: Zn2+-exporting ATPase, encoded by zntA (b3469); evidence: experimental, PMID 10660539, 9405611, 12746428
- D-allose + ATP [in] + H2O [in] => D-allose + ADP [in] + phosphate [in] + H+ [in] (EC 7.5.2.8; ABC-42-RXN; location: inner membrane (sensu Gram-negative Bacteria))
   enzyme: D-allose ABC transporter, encoded by alsB (b4088) + alsC (b4086) + alsA (b4087); evidence: experimental, PMID 9401019
- Ni2+ [out] + ATP [in] + H2O [in] => Ni2+ [in] + ADP [in] + phosphate [in] + H+ [in] (EC 7.2.2; ABC-20-RXN; location: inner membrane (sensu Gram-negative Bacteria))
   enzyme: nickel ABC transporter, encoded by nikA (b3476) + nikC (b3478) + nikB (b3477) + nikE (b3480) + nikD (b3479); evidence: computational, experimental, PMID 7934931, 7867647
- ATP [in] + L-alanyl-γ-D-glutamyl-meso-diaminopimelate [out] + H2O [in] => L-alanyl-γ-D-glutamyl-meso-diaminopimelate [in] + ADP [in] + phosphate [in] + H+ [in] (EC 7.4.2.6; TRANS-RXN0-268; location: inner membrane (sensu Gram-negative Bacteria))
   enzyme: Transport of L-Ala-D-Glu-meso-A2pm, encoded by mppA (b1329) + oppF (b1247) + oppD (b1246) + oppC (b1245) + oppB (b1244); evidence: experimental, PMID 9495761, 3301822
- ferric coprogen [out] + ATP [in] + H2O [in] => ferric coprogen [in] + ADP [in] + phosphate [in] + H+ [in] (EC 3.6.3.34; TRANS-RXN-297; location: inner membrane (sensu Gram-negative Bacteria))
   enzyme: ferric coprogen ABC transporter, encoded by fhuD (b0152) + fhuB (b0153) + fhuC (b0151); evidence: author statement, PMID 1830209
- glutathione [in] + ATP [in] + H2O [in] => glutathione [out] + ADP [in] + phosphate [in] + H+ [in] (EC 3.6.3; RXN0-21; location: inner membrane (sensu Gram-negative Bacteria))
   enzyme: glutathione exporter, encoded by cydC (b0886) + cydD (b0887); evidence: experimental, PMID 16040611
- ATP [in] + L-valine [out] + H2O [in] => ADP [in] + phosphate [in] + L-valine [in] + H+ [in] (EC 7.4.2.2; ABC-36-RXN; location: inner membrane (sensu Gram-negative Bacteria))
   enzyme: transport of L-valine, encoded by livJ (b3460) + livM (b3456) + livH (b3457) + livG (b3455) + livF (b3454); Km L-valine 2.4 µM; evidence: experimental, PMID 14702302
- ATP [in] + D-galactopyranose [out] + H2O [in] => ADP [in] + phosphate [in] + D-galactopyranose [in] + H+ [in] (EC 3.6.3.17; ABC-18-RXN; location: inner membrane (sensu Gram-negative Bacteria))
   enzyme: transport of β-D-galactose, encoded by mglB (b2150) + mglC (b2148) + mglA (b2149); evidence: computational, experimental, PMID 1719366, 4359648, 15558
- PTS Enzyme I-Nτ-phospho-L-histidine [in] + D-fructopyranose [out] => PTS enzyme I [in] + D-fructopyranose 1-phosphate [in] (EC 2.7.1; TRANS-RXN0-618; location: inner membrane (sensu Gram-negative Bacteria))
   enzyme: transport and phosphorylation of D-fructopyranose, encoded by fruA (b2167) + fruB (b2169); evidence: curator inference
- pyrroloquinoline quinone [out] + H+ [membrane] => pyrroloquinoline quinone [membrane] + H+ [in] (TRANS-RXN0-629; location: extracellular space to cytosol)
   enzyme: pyrroloquinoline quinone outer membrane transport complex, encoded by pqqU (b1451) + tonB (b1252) + exbB (b3006) + exbD (b3005); evidence: experimental, PMID 36054785
- ferrichrome [out] + H+ [membrane] => ferrichrome [membrane] + H+ [in] (RXN0-1701; location: extracellular space to cytosol)
   enzyme: transport of ferrichrome, encoded by fhuA (b0150) + tonB (b1252) + exbB (b3006) + exbD (b3005); evidence: experimental, PMID 9856937, 1089064
- cob(I)alamin [out] + H+ [membrane] => cob(I)alamin [membrane] + H+ [in] (RXN0-1565; location: extracellular space to cytosol)
   enzyme: transport of cob(I)alamin, encoded by tonB (b1252) + exbB (b3006) + exbD (b3005) + btuB (b3966); evidence: experimental, PMID 8905078
- ferric coprogen [out] + H+ [membrane] => ferric coprogen [membrane] + H+ [in] (RXN0-1702; location: extracellular space to cytosol)
   enzyme: transport of ferric coprogen, encoded by tonB (b1252) + exbB (b3006) + exbD (b3005) + fhuE (b1102); evidence: experimental, PMID 6353165
- ferric enterobactin complex [out] + H+ [membrane] => ferric enterobactin complex [membrane] + H+ [in] (RXN0-1682; location: extracellular space to cytosol)
   enzyme: transport of ferric enterobactin, encoded by fepA (b0584) + tonB (b1252) + exbB (b3006) + exbD (b3005); evidence: experimental, PMID 7543, 11532122
- cob(II)inamide [out] + H+ [membrane] => cob(II)inamide [membrane] + H+ [in] (TRANS-RXN0-283; location: extracellular space to cytosol)
   enzyme: transport of cobinamide, encoded by tonB (b1252) + exbB (b3006) + exbD (b3005) + btuB (b3966); evidence: experimental, PMID 8905078
- ferric dicitrate [out] + H+ [membrane] => ferric dicitrate [membrane] + H+ [in] (RXN0-1684; location: extracellular space to cytosol)
   enzyme: transport of ferric citrate, encoded by tonB (b1252) + exbB (b3006) + exbD (b3005) + fecA (b4291); evidence: author statement, computational, experimental, PMID 2836368, 7729419, 7654405
- D-cystine [out] + H+ [out] <=> D-cystine [in] + H+ [in] (TRANS-RXN0-616; location: inner membrane (sensu Gram-negative Bacteria))
   enzyme: D-cystine:H+ symporter, encoded by tcyP (b1729); evidence: experimental, PMID 26350134. Note: Proton symport has not been experimentally demonstrated.
- methyl-α-D-galactopyranoside [out] + H+ [out] <=> methyl-α-D-galactopyranoside [in] + H+ [in] (TRANS-RXN0-519; location: inner membrane (sensu Gram-negative Bacteria))
   enzyme: methyl-α-D-galactpyranoside transport, encoded by melB (b4120); evidence: experimental, PMID 3311166
- H+ [out] + a tripeptide [out] <=> H+ [in] + a tripeptide [in] (TRANS-RXN0-267; location: inner membrane (sensu Gram-negative Bacteria))
   enzyme: transport of a tripeptide, encoded by dtpC (b4130); evidence: experimental, PMID 24440353
   enzyme: transport of a tripeptide, encoded by dtpA (b1634); evidence: experimental, PMID 17158458
   enzyme: transport of a tripeptide, encoded by dtpB (b3496); evidence: experimental, PMID 18485005
- D-glucarate [out] + H+ [out] <=> D-glucarate [in] + H+ [in] (TRANS-RXN0-204; location: inner membrane (sensu Gram-negative Bacteria))
   enzyme: D-glucarate:proton symporter, encoded by gudP (b2789); evidence: computational, experimental, PMID 9772162, 10762278, 9529885. Note: Dependence on PMF has not been experimentally shown and the stoichiometry of cotransport is not known.
   enzyme: D-glucarate transporter, encoded by garP (b3127); evidence: computational, experimental, PMID 9772162, 10762278, 9529885. Note: Dependence on PMF has not been experimentally shown and the stoichiometry of cotransport is not known.
- H+ [out] + L-tryptophan [out] <=> H+ [in] + L-tryptophan [in] (TRANS-RXN-76; location: inner membrane (sensu Gram-negative Bacteria))
   enzyme: tryptophan:H+ symporter TnaB, encoded by tnaB (b3709); evidence: computational, experimental, PMID 2022620, 1917834, 7052072
   enzyme: L-tryptophan:H+ symporter, encoded by aroP (b0112); Km L-tryptophan 0.4 µM; evidence: computational, experimental, PMID 9889387, 9150230, 4919744
   enzyme: tryptophan:H+ symporter, encoded by mtr (b3161); evidence: experimental, PMID 2061290, 4919744
- H+ [out] + K+ [in] <=> H+ [in] + K+ [out] (TRANS-RXN-42; location: inner membrane (sensu Gram-negative Bacteria))
   enzyme: Na+/K+:H+ antiporter ChaA, encoded by chaA (b1216); evidence: experimental, PMID 16687400
   enzyme: K+:H+ antiporter, encoded by mdfA (b0842); evidence: experimental, PMID 15371593. Note: Km for K+ is in the range 50-100mM [PMID 15371593]
   enzyme: K+ : H+ antiporter KefC, encoded by kefC (b0047); activated by regulator of KefC-mediated potassium transport and quinone oxidoreductase (allosteric); evidence: experimental, PMID 3888294, 3301813
   enzyme: K+ : H+ antiporter KefB, encoded by kefB (b3350); evidence: experimental, PMID 3888294, 3301813
- decanoate [membrane] + H+ [membrane] => decanoate [out] + H+ [in] (TRANS-RXN-356; location: extracellular space to cytosol)
   enzyme: decanoate efflux pump, encoded by acrB (b0462) + acrA (b0463) + tolC (b3035); evidence: experimental, PMID 7651136. Note: AcrAB-TolC exports its substrates from the periplasm and/or the periplasm/inner membrane interface according to the following reaction:  substrate + H+(periplasmic space) → substrate(extracellular) + H+(cytoplasm)
- carbonylcyanide m-chlorophenylhydrazone [in] + H+ [out] <=> carbonylcyanide m-chlorophenylhydrazone [out] + H+ [in] (TRANS-RXN-339; location: inner membrane (sensu Gram-negative Bacteria))
   enzyme: carbonylcyanide m-chlorophenylhydrazone:H+ antiporter, encoded by emrD (b3673); evidence: experimental, PMID 8240355
- homocystine [out] + H+ [out] <=> homocystine [in] + H+ [in] (TRANS-RXN-286; location: inner membrane (sensu Gram-negative Bacteria))
   enzyme: homocystine:H+ symporter, encoded by tcyP (b1729); evidence: experimental, PMID 26350134. Note: Proton symport has not been experimentally demonstrated.
- H+ [out] + 2-oxoglutarate [out] <=> H+ [in] + 2-oxoglutarate [in] (TRANS-RXN-23; location: inner membrane (sensu Gram-negative Bacteria))
   enzyme: transport of 2-oxoglutarate, encoded by kgtP (b2587); evidence: computational, experimental, PMID 2053984, 1556144, 1419050
- L-tartrate [out] + succinate [in] <=> L-tartrate [in] + succinate [out] (TRANS-RXN-127; location: inner membrane (sensu Gram-negative Bacteria))
   enzyme: L-tartrate:succinate antiporter, encoded by ttdT (b3063); evidence: computational, experimental, PMID 9696764, 17172328, 16804186
- H+ [out] + uridine [out] => H+ [in] + uridine [in] (TRANS-RXN-108I; location: inner membrane (sensu Gram-negative Bacteria))
   enzyme: nucleoside:H+ symporter, encoded by nupC (b2393); evidence: experimental, PMID 374403, 14668133
   enzyme: nucleoside:H+ symporter, encoded by nupG (b2964); inhibited by carbonylcyanide m-chlorophenylhydrazone, valinomycin, 2,4-dinitrophenol; evidence: experimental, PMID 15513740
- H+ [out] + D-serine [out] <=> H+ [in] + D-serine [in] (RXN0-5130; location: inner membrane (sensu Gram-negative Bacteria))
   enzyme: D-serine:proton symporter, encoded by cycA (b4208); evidence: experimental, PMID 4574696, 4583203
- cholate [in] + H+ [out] <=> H+ [in] + cholate [out] (TRANS-RXN0-588; location: inner membrane (sensu Gram-negative Bacteria))
   enzyme: cholate:H+ antiporter, encoded by mdtM (b4337); inhibited by carbonylcyanide m-chlorophenylhydrazone; evidence: experimental, PMID 24684269
